Organism: Homo sapiens
Source: PanglaoDB, cell type

Members (27):
1. ADAMTS1, AIF1L, AKT1, AVPI1, BCAT1, BHMT, CHKA, CITED4, CYP11A1, DHCR7, EPDR1, EPHX2, FKBP5, GAMT, GAPDH, HSD3B1, LHCGR, ME1, PGAM1, PLIN5, PMPCB, PRLR, RORA, SDC1, SFRP4, SLC16A2, TMEM86A

Category: Luteal cells